Receptor: SLC2A6
Organism: Homo sapiens
Protein name: Solute carrier family 2, facilitated glucose transporter member 6

Ligands in cell-cell communication lists:
- D-Glucose: listed by MEBOCOST; metabolite transporter